c-jun N-terminal kinase (JNK) pathway in postmitotic migrating neurons
Extra-cell cycle regulatory functions of cyclin-dependent kinases (CDK) and CDK inhibitor proteins contribute to brain development and neurological disorders. Takeshi Kawauchi, et al. Genes Cells. 2013 Mar;18(3):176-194. PMC3594971, F3

c-jun N-terminal kinase (JNK) pathway in postmitotic migrating neurons. JNK is required for the formation of a leading process (a surface-directed thick neurite of a locomoting neuron, see ) and neuronal migration through the regulation of microtubule dynamics. MAP1B and DCX stabilize microtubules, but the phosphorylation by JNK enhances their dissociation from microtubules, resulting in an increase in microtubule dynamics.

Possible Homo sapiens genes, matched automatically to the figure's text: RAC1, MAP1B, DCX
